Relations of Homo sapiens CARNS1 in KEGG, through Pathway Commons
These relations were computed from reaction records, so a cited paper may support only one of the underlying steps.

CARNS1 catalyses a step that follows the step catalysed by AACS; AARS2; AASS; ACSL4; ACSM5; ACSS2; ADK; ADPGK; ADPRM; AK3; ALDH7A1; ASNS; BTD; CARS2; DARS1; DCK; EARS2; ENPP1; ENTPD3; FARSA; FBP1; FHIT; G6PC1; G6PC2; GARS1.
CARNS1 catalyses a step that follows the step catalysed by GCK; GMPS; HARS2; HK1; HK2; HK3; HKDC1; HLCS; IARS1; IARS2; KARS1; LARS2; LIPT1; MARS1; NADSYN1; NARS1; NME1; NME1-NME2; NME2; NME3; NME4; NME5; NME6; NME7; NT5C.
CARNS1 catalyses a step that follows the step catalysed by NUDT12; NUDT2; NUDT5; NUDT9; PAPSS2; PARS2; PDE10A; PDE11A; PDE1A; PDE1B; PDE1C; PDE2A; PDE3A; PDE3B; PDE4A; PDE4B; PDE4C; PDE4D; PDE5A; PDE6A; PDE6B; PDE6C; PDE6D; PDE6G; PDE6H.
CARNS1 catalyses a step that follows the step catalysed by PDE7A; PDE7B; PDE8A; PDE8B; PDE9A; PKLR; PKM; PPCS; RARS1; RARS2; SARS1; SARS2; SEPHS1; SLC27A5; TARS2; VARS1; WARS2; YARS2.
CARNS1 catalyses a step that precedes the step catalysed by AASS; ACSL4; ACSM5; ACSS2; ADK; ADPGK; ASNS; BTD; DCK; FBP1; GAD1; GAD2; GMPS; HARS2; HLCS; KARS1; LIPT1; NADSYN1; NME1; NME1-NME2; NME2; NME3; NME4; NME5; NME6.
CARNS1 catalyses a step that precedes the step catalysed by NME7; NT5C; PAPSS2; PKLR; PKM; PPCS; SEPHS1; SLC27A5.